ABI1 (Homo sapiens): relations recorded in PhosphoSitePlus

ABI1 has its phosphorylation controlled by ABL1 [PMID 11777939, 12181570, 14765121, 15039778, 15048123, 15657136 and 33 more]; CDK1 [PMID 18669648, 19917258, 21419341, 21712546, 21857030, 21900237 and 5 more]; MAPK1 [PMID 15657136, 17202194, 17446864, 17855441, 18088087, 18187866 and 48 more]; MAPK3 [PMID 15657136, 17202194, 17446864, 17855441, 18088087, 18187866 and 48 more].
ABI1 has its state changed by ABL1 [PMID 11777939, 12181570, 14765121, 15039778, 15048123, 15657136 and 34 more].